5-azacytidine-induced protein 2
KEGG ortholog K12651
Symbol: AZI2

## Pathways
  RIG-I-like receptor signaling pathway (map04622)

## Genes in model organisms
  Homo sapiens (human): AZI2
  Mus musculus (house mouse): Azi2
  Rattus norvegicus (rat): Azi2
  Danio rerio (zebrafish): azi2

## References
  Fujita F et al. Identification of NAP1, a regulatory subunit of IkappaB kinase-related kinases that potentiates NF-kappaB signaling. Mol Cell Biol 23:7780-93 (2003) doi:10.1128/MCB.23.21.7780-7793.2003
